Causal activity model. Organism: Homo sapiens.

1. N6-methyladenosine-containing RNA reader activity, enabled by RBM33 [direct assay: PMID 37257451]
   part of: regulation of mRNA stability [PMID 37257451]
   directly positively regulates (+) step 2 (SENP1 SUMO-specific endopeptidase activity) [direct assay: PMID 37257451]
   provides input for step 3 (ALKBH5 mRNA N6-methyladenosine dioxygenase activity) [direct assay: PMID 37257451]

2. SUMO-specific endopeptidase activity, enabled by SENP1 [direct assay: PMID 34048572, PMID 37257451]
   input: ALKBH5 [PMID 34048572, PMID 37257451]
   part of: regulation of mRNA stability [PMID 34048572]
   directly positively regulates (+) step 3 (ALKBH5 mRNA N6-methyladenosine dioxygenase activity) [direct assay: PMID 34048572]

3. mRNA N6-methyladenosine dioxygenase activity, enabled by ALKBH5 [direct assay: PMID 34048572, PMID 37257451]
   occurs in: nuclear speck [PMID 23177736]
   part of: mRNA destabilization [PMID 34048572, PMID 37257451]

Gene products: ALKBH5, RBM33, SENP1

Model: RBM33 binds N6-methyladenosine (m6A)-containing mRNAs and promotes their demethylation by ALKBH5 RNA demethylase (Human)